VHL-TBP1-HIF1A complex
Homo sapiens, CORUM

TBP-1 associates with the beta-domain of VHL and complexes with VHL and Hif1-alpha in vivo. The ability of VHL to degrade Hif1-alpha depends in part on its interaction with TBP-1 and suggests a new mechanism for Hif1-alpha stabilization in some VHL-deficient tumors.

Functions: response to reactive oxygen species; ubiquitin-dependent protein catabolic process; response to oxidative stress; proteasome-mediated ubiquitin-dependent protein catabolic process
Cell line: HEK 293 cells, RCC4-VHL cells
Purification: anti tag coimmunoprecipitation
Reference: PMID 14556007

Subunits (3):
- HIF1A (hypoxia inducible factor 1 subunit alpha): Hypoxia-inducible factor 1-alpha
- PSMC3 (proteasome 26S subunit, ATPase 3): 26S proteasome regulatory subunit 6A
- VHL (von Hippel-Lindau tumor suppressor): von Hippel-Lindau disease tumor suppressor
